Pathway: 1-deoxy-D-xylulose 5-phosphate biosynthesis
Organism: Acidovorax sp. (strain JS42)

Class: Metabolic intermediate biosynthesis

Sub-pathway: 1-deoxy-D-xylulose 5-phosphate from D-glyceraldehyde 3-phosphate and pyruvate
Step 1 of 1: 1-deoxy-D-xylulose-5-phosphate synthase, gene dxs (Ajs_1038), UniProt A1W4U9, EC 2.2.1.7
  D-glyceraldehyde 3-phosphate + pyruvate + H(+) = 1-deoxy-D-xylulose 5-phosphate + CO2 [RHEA:12605]
  Cofactors: Mg(2+), thiamine diphosphate
  Evidence for the pathway: by sequence model
